MNXR113163: versicolorone:NADP+ oxidoreductase

Reaction: 1'-hydroxyversicolorone + H(+) + NADPH = (2S)-versicolorone + NADP(+)
Mass and charge balanced.
EC numbers: 1.1.1.353 (versiconal hemiacetal acetate reductase)

The same reaction in each source database:
- KEGG R09756 (versicolorone:NADP+ oxidoreductase): Versicolorone + NADP+ <=> 1'-Hydroxyversicolorone + NADPH + H+
- MetaCyc RXN-9489 (1'-hydroxyversicolorone reductase): versicolorone + NADP+ <= hydroxyversicolorone + NADPH
- Rhea 35691: (2S)-versicolorone + NADP(+) = 1'-hydroxyversicolorone + NADPH + H(+)
- ModelSEED rxn25616 (RXN-9489.c; 1'-hydroxyversicolorone reductase): NADPH + hydroxyversicolorone = NADP + versicolorone
- ModelSEED rxn39957 (versicolorone:NADP+ oxidoreductase): NADP + Versicolorone = NADPH + 1'-Hydroxyversicolorone
